# Glucose transporter complex 1
Organism: Homo sapiens
Complex Portal accession: CPX-3111
Also called: GLUT1 complex; GLUT1
Assembly: Homotetramer

Ubiquitously expressed, class I facilitative glucose transporter found in high levels in erythrocyes and endothelial cells of the brain. Critical regulator of glucose use, storage and the hormonal control of metabolism. May also transport dehydroascorbic acid.

Properties: Tetrameric GLUTl is believed to comprise of two dimers of GLUTl (a pseudo-D2 symmetry). Conformationally active regions of each subunit are constrained, resulting in coupled isomerizations and an antiparallel arrangement of sugar binding sites. Thus each dimer of the tetramer presents one influx and one efflux site and, when one subunit isomerizes from an efflux to an influx conformation, the second must isomerize from an influx to an efflux conformation and vice versa.

Gene Ontology: glucose binding (GO:0005536); glucose transmembrane transport (GO:1904659); glucose transporter complex (GO:1990350); D-glucose transmembrane transporter activity (GO:0055056)

Components:
SLC2A1 (Solute carrier family 2, facilitated glucose transporter member 1, UniProt P11166), 4 copies

Disease: GLUT1 deficiency syndrome 2 (GLUT1DS2) [MONDO:0012805]: A clinically variable disorder characterized primarily by onset in childhood of paroxysmal exercise-induced dyskinesia. The dyskinesia involves transient abnormal involuntary movements, such as dystonia and choreoathetosis, induced by exercise or exertion, and affecting the exercised limbs. Some patients may also have epilepsy, most commonly childhood absence epilepsy. Mild mental retardation may also occur. In some patients involuntary exertion-induced dystonic, choreoathetotic, and ballistic movements may be associated with macrocytic hemolytic anemia.; Epilepsy, idiopathic generalized 12 (EIG12) [EFO:0000474]: A disorder characterized by recurring generalized seizures in the absence of detectable brain lesions and/or metabolic abnormalities. Generalized seizures arise diffusely and simultaneously from both hemispheres of the brain. Seizure types include juvenile myoclonic seizures, absence seizures, and generalized tonic-clonic seizures. In some EIG12 patients seizures may remit with age.; Dystonia 9 (DYT9) [MONDO:0010983]: An autosomal dominant neurologic disorder characterized by childhood onset of paroxysmal choreoathetosis and progressive spastic paraplegia. Most patients show some degree of cognitive impairment. Other variable features may include seizures, migraine headaches, and ataxia.; GLUT1 deficiency syndrome 1 (GLUT1DS1) [MONDO:0011724]: A neurologic disorder showing wide phenotypic variability. The most severe 'classic' phenotype comprises infantile-onset epileptic encephalopathy associated with delayed development, acquired microcephaly, motor incoordination, and spasticity. Onset of seizures, usually characterized by apneic episodes, staring spells, and episodic eye movements, occurs within the first 4 months of life. Other paroxysmal findings include intermittent ataxia, confusion, lethargy, sleep disturbance, and headache. Varying degrees of cognitive impairment can occur, ranging from learning disabilities to severe mental retardation.
Rhea reactions: RHEA:60376
Reactome: R-HSA-70400, R-HSA-5653881
Evidence: physical interaction evidence used in manual assertion (ECO:0000353); intact:EBI-959434
References: PMID 15449578, PMID 1429721